# C5a-C6a:C6a+*-*+O6a:C1a+O5a-C1a+O6a
KEGG reaction class RC00860 (atom-type changes at the reaction centre, the different atoms and the matched atoms)

[Substrate-product pairs]
- Pyruvate / Acetate

[Reactions]
- Pyruvate + Ubiquinone + H2O <=> Acetate + Ubiquinol + CO2 (R03145)

[Pathways]
- Pyruvate metabolism (rn00620)
- Metabolic pathways (rn01100)

[Orthologs]
- pyruvate dehydrogenase (quinone) [EC:1.2.5.1] (K00156)
